Pathway figure: Pathway map of the histamine receptor response in dendritic cell
Paper: CUSTOMIZED PCR-ARRAY ANALYSIS INFORMED BY GENE-CHIP MICROARRAY AND BIOLOGICAL HYPOTHESIS REVEALS PATHWAYS INVOLVED IN LUNG INFLAMMATORY RESPONSE TO TITANIUM DIOXIDE IN PREGNANCY. Denise P. Lamoureux, et al. J Toxicol Environ Health A. ;73(9):596-606. PMC4427840, F3
Automatic matches of the figure's words to Homo sapiens gene names (unchecked): HT, AD11, CREM, CREB1, IRF8

Caption: Pathway map of the histamine receptor response in dendritic cell. Many of the genes identified as significantly different in our dataset are involved in this pathway. These differentially expressed factors from experimental data are depicted as white columns with red bars, the height of the red bar is proportionate to the fold change as a result of TiO2 exposure in pregnant (left) vs normal (right) mice.
